Pathway figure: Network of the two sets of top genes with P-value < 0.01 in the case–control and family-based analyses focusing on rare, deleterious variants
Paper: Whole exome sequencing analysis in severe chronic obstructive pulmonary disease. Dandi Qiao, et al. Hum Mol Genet. 2018 Nov 1;27(21):3801-3812. PMC6196654, F1
Text mining of the figure suggests these Homo sapiens genes: WDR35, MSTN, TULP3, IFT43, CHRM3, INHBC, WDR19, ENG, IFT140, VNN2, GNG3, SEC16A, GRB2, EFEMP1, GANAB, PARN, THSD4, NOTCH4, SMAD3, INHA

Caption: Network of the two sets of top genes with P-value < 0.01 in the case–control and family-based analyses focusing on rare, deleterious variants. The nodes in red are the top genes identified in the COPDGene case–control analysis; the nodes in pink are the first neighbors of the red nodes; the nodes in blue are the top genes identified in the BEOCOPD-ICGN family-based analysis; the nodes in light blue are the first neighbors of the blue nodes. Genes that are in both sets are colored in purple. Edges connecting genes to the largest hub TULP3 are colored in red. These genes form one large well-connected component. Larger sized nodes indicate hubs (circle) and genes reported to be associated with COPD or lung function (diamond). Hubs include TULP3, VNN2, ACVR2B, KCNA5 and GRB2, which are the top genes with the most number of degrees in this network. A total of 14 out of 513 genes are near GWAS loci for COPD or lung function (CHRM3, DNLZ, EFEMP1, EFEMP2, EGFL8, GANAB, GNG3, PARN, PIP4K2B, NOTCH4, RUVBL1, SEC16A, TARS, TEKT5, THSD4). The zoomed-in panel on the left shows the genes in the intraciliary transport particle A pathway (GO:0030991). The zoomed-in panel on the right shows the genes in the TGFB-receptor binding pathway (GO:0005160) and ACVR2B.
